PCK1 (SGD:S000001805)
Organism: Saccharomyces cerevisiae S288C
Type: Gene Ontology causal activity model

Annotated activities:
- PCK1 acts in gluconeogenesis [PMID 2689220]
- PCK1 has phosphoenolpyruvate carboxykinase (ATP) activity [PMID 2689220]
Other statements:
- PCK1 (located in cytosol) [PMID 196563]
- phosphoenolpyruvate carboxykinase (ATP) activity